adenosylcobalamin biosynthesis from adenosylcobinamide-GDP II (MetaCyc pathway; reactions matched in BKMS-react)

- adenosylcobinamide-GDP ribazoletransferase (EC 2.7.8.26) [Escherichia coli K-12 cobS]: adenosylcobinamide-GDP + alpha-ribazole 5'-phosphate = GMP + adenosylcobalamin 5'-phosphate
   note: natural substrates
   ids: MetaCyc COBALAMIN5PSYN-RXN; SABIO-RK 14707; BRENDA BS370846
- adenosylcobalamin/alpha-ribazole phosphatase (EC 3.1.3.73) [Escherichia coli K-12 cobC]: adenosylcobalamin 5'-phosphate + H2O = coenzyme B12 + phosphate
   note: natural substrates
   ids: MetaCyc RXN-8770; BRENDA BR49541
-  (EC 2.7.1): ATP + alpha-ribazole = alpha-ribazole 5'-phosphate + ADP + H+
   note: natural substrates
   ids: MetaCyc RXN-19372
- no enzyme assigned: alpha-ribazole + ATP + H2O = alpha-ribazole + ADP + phosphate + H+
   note: natural substrates
   ids: MetaCyc TRANS-RXN-343
Gene names in square brackets are Swiss-Prot proteins with that EC number.